Coenzyme A biosynthesis in Thermus thermophilus (strain ATCC BAA-163 / DSM 7039 / HB27)

Class: Cofactor biosynthesis

Sub-pathway: CoA from (R)-pantothenate
Step 1 of 5: Type III pantothenate kinase, gene coaX (TT_C1008), UniProt Q72IX3, EC 2.7.1.33
  (R)-pantothenate + ATP = (R)-4'-phosphopantothenate + ADP + H(+) [RHEA:16373]
  Cofactors: NH4(+), K(+)
  Location: Cytoplasm
  Evidence for the pathway: by sequence model
Step 4 of 5: Phosphopantetheine adenylyltransferase, gene coaD (TT_C0560), UniProt Q72K87, EC 2.7.7.3
  (R)-4'-phosphopantetheine + ATP + H(+) = 3'-dephospho-CoA + diphosphate [RHEA:19801]
  Cofactors: Mg(2+)
  Location: Cytoplasm
  Evidence for the pathway: by sequence model
Step 5 of 5: Dephospho-CoA kinase, gene coaE (TT_C0557), UniProt Q72K90, EC 2.7.1.24
  3'-dephospho-CoA + ATP = ADP + CoA + H(+) [RHEA:18245]
  Location: Cytoplasm
  Evidence for the pathway: by sequence model
